Pathway figure: Metabolic pathways associated with the previously known BMCs
Paper: Comparative Genomic Analysis Reveals Novel Microcompartment-Associated Metabolic Pathways in the Human Gut Microbiome. Dmitry A. Ravcheev, et al. Front Genet. 2019;10:636. PMC6620236, Figure 2

Caption: Metabolic pathways associated with the previously known BMCs. (A) Legend for the chart on the phyletic distribution of the pathways and numbers of genomes with the BMC are shown. The chart demonstrates the number of analyzed genomes, in which this pathway is present. (B–E) Analyzed metabolic pathways and their phyletic distribution. BMC pathways for utilization of 1,2-propanediol (B), ethanolamine (C), choline (D), and fucose/rhamnose (E) are shown.
